Enzyme: EPHA4 (EPH receptor A4)
Organism: Homo sapiens
Source: iPTMnet

Substrates (phosphorylation sites) (4):
- CAPRIN1 (cell cycle associated protein 1): Y625 (UniProt); Y636 (UniProt); Y639 (UniProt); Y651 (UniProt); Y662 (UniProt); Y665 (UniProt); Y670 (UniProt); PMID 31439799
- CDK5 (cyclin dependent kinase 5): Y15 (neXtProt); Y15 (UniProt); PMID 17143272, 15689152
- EPHA4 (EPH receptor A4): Y596 (HPRD); Y602 (HPRD); PMID 8622893
- PLCG1 (phospholipase C gamma 1): Y783 (neXtProt); PMID 17494698
